Synthesis pathway of the title compound (4)
Synthesis and crystal structure of trans-di­chlorido[3-methyl-1-(4-vinyl­benz­yl)-1H-imidazol-3-ium-2-yl-κC 2](4-phenyl­pyridine-κN)palladium(II). Maitham H. Majeed, et al. Acta Crystallogr E Crystallogr Commun. 2016 Apr 1;72(Pt 4):534-537. PMC4910322, F4
